KEGG_UBIQUITIN_MEDIATED_PROTEOLYSIS
Arabidopsis thaliana, PlantGSEA

Ubiquitin mediated proteolysis

Protein ubiquitination plays an important role in eukaryotic cellular processes. It mainly functions as a signal for 26S proteasome dependent protein degradation. The addition of ubiquitin to proteins being degraded is performed by a reaction cascade consisting of three enzymes, named E1 (ubiquitin activating enzyme), E2 (ubiquitin conjugating enzyme), and E3 (ubiquitin ligase). Each E3 has specificity to its substrate, or proteins to be targeted by ubiquitination. Many E3s are discovered in eukaryotes and they are classified into four types: HECT type, U-box type, single RING-finger type, and multi-subunit RING-finger type. Multi-subunit RING-finger E3s are exemplified by cullin-Rbx E3s and APC/C. They consist of a RING-finger-containing subunit (RBX1 or RBX2) that functions to bind E2s, a scaffold-like cullin molecule, adaptor proteins, and a target recognizing subunit that binds substrates.

Authors: Liming Lai and Xijin Ge
Collection: KEGG

Genes (99):
- SK12 (SKP1-like 12)
- AT5G18650 (CHY-type/CTCHY-type/RING-type Zinc finger protein)
- SK10 (SKP1-like 10)
- APC11 (anaphase-promoting complex/cyclosome 11)
- UBC14 (ubiquitin-conjugating enzyme 14)
- AT2G32790 (Ubiquitin-conjugating enzyme family protein)
- ECR1 (E1 C-terminal related 1)
- Hrd1A (RING/U-box superfamily protein)
- UBC29 (ubiquitin-conjugating enzyme 29)
- SK6 (SKP1-like 6)
- UBC18 (ubiquitin-conjugating enzyme 18)
- SK5 (SKP1-like 5)
- AT5G22920 (CHY-type/CTCHY-type/RING-type Zinc finger protein)
- CDC20.4 (Transducin family protein / WD-40 repeat family protein)
- SCE1 (sumo conjugation enzyme 1)
- CDC20.1 (Transducin family protein / WD-40 repeat family protein)
- CUL3 (cullin 3)
- SK3 (SKP1-like 3)
- SK11 (SKP1-like 11)
- UBC27 (ubiquitin-conjugating enzyme 27)
- SK16 (SKP1-like 16)
- UPL2 (ubiquitin-protein ligase 2)
- UBC6 (ubiquitin-conjugating enzyme 6)
- SK13
- SK18 (E3 ubiquitin ligase SCF complex subunit SKP1/ASK1 family protein)
- AT2G18600 (Ubiquitin-conjugating enzyme family protein)
- AT5G42190 (E3 ubiquitin ligase SCF complex subunit SKP1/ASK1 family protein)
- SINAT2 (uncharacterized protein)
- UBC31 (ubiquitin-conjugating enzyme 31)
- AT5G27945 (Transducin/WD40 repeat-like superfamily protein)
- COP1 (Transducin/WD40 repeat-like superfamily protein)
- CDC20.3 (cell division cycle 20.2, cofactor of APC complex-like protein)
- AT5G65740 (zinc ion binding protein)
- UBC12 (ubiquitin-conjugating enzyme 12)
- SKP2B (RNI-like superfamily protein)
- APC10 (anaphase promoting complex 10)
- UBC7 (ubiquitin-conjugating enzyme E2)
- SK19 (SKP1-like 19)
- UBC22 (ubiquitin-conjugating enzyme 22)
- SPA3 (SPA1-related 3)
- DDB1A (damaged DNA binding protein 1A)
- UBC11 (ubiquitin-conjugating enzyme 11)
- AT3G62970 (zinc finger (C3HC4-type RING finger) family protein)
- MAC3A (MOS4-associated complex 3A)
- UPL6 (ubiquitin protein ligase 6)
- DET1 (light-mediated development protein 1 / deetiolated1 (DET1))
- UBC19 (ubiquitin-conjugating enzyme19)
- RBX1 (RING-box 1)
- SK8 (SKP1-like 8)
- UBC4 (ubiquitin conjugating enzyme 4)
- CUL4 (cullin4)
- CCS52A2 (cell cycle switch protein 52 A2)
- UBC32 (ubiquitin-conjugating enzyme 32)
- SK9 (SKP1-like 9)
- UBC28 (ubiquitin-conjugating enzyme 28)
- AT4G27880 (Protein with RING/U-box and TRAF-like domain)
- UBC1 (ubiquitin carrier protein 1)
- KAK (HECT ubiquitin protein ligase family protein KAK)
- DDB2 (damaged DNA binding 2)
- UPL5 (ubiquitin protein ligase 5)
- SK7 (SKP1-like 7)
- AT1G19750 (Transducin/WD40 repeat-like superfamily protein)
- SK14 (SKP1-like 14)
- MAC3B (MOS4-associated complex 3B)
- APC6 (anaphase promoting complex 6)
- UBC36 (ubiquitin-conjugating enzyme 36)
- SK4 (SKP1-like 4)
- UBC5 (ubiquitin-conjugating enzyme 5)
- UBC3 (ubiquitin-conjugating enzyme 3)
- UBC13 (ubiquitin-conjugating enzyme 13)
- CDC20.5 (cell division cycle 20.2, cofactor of APC complex-like protein)
- SAE2 (SUMO-activating enzyme 2)
- ATCSA-1 (Transducin/WD40 repeat-like superfamily protein)
- AT2G41980 (Protein with RING/U-box and TRAF-like domain)
- UBC23 (ubiquitin-conjugating enzyme 23)
- SK15 (SKP1-like 15)
- ATUBC2-1 (Ubiquitin-conjugating enzyme family protein)
- UBC2 (ubiquiting-conjugating enzyme 2)
- APC8 (anaphase-promoting complex subunit 8)
- CHIP (carboxyl terminus of HSC70-interacting protein)
- PUB49 (plant U-box 49)
- AT3G61790 (Protein with RING/U-box and TRAF-like domain)
- EMB2771 (E3 ubiquitin ligase)
- Hrd1B (RING/U-box superfamily protein)
- UBC16 (ubiquitin-conjugating enzyme 16)
- CDC20.2 (Transducin family protein / WD-40 repeat family protein)
- UBA1 (ubiquitin-activating enzyme 1)
- MEO (E3 ubiquitin ligase SCF complex subunit SKP1/ASK1 family protein)
- FZR2 (FIZZY-related 2)
- UBC34 (ubiquitin-conjugating enzyme 34)
- UBA 2 (ubiquitin activating enzyme 2)
- CDC27a (Tetratricopeptide repeat (TPR)-like superfamily protein)
- HBT (CDC27 family protein)
- SKP1 (S phase kinase-associated protein 1)
- AT3G42830 (RING/U-box superfamily protein)
- AT5G15400 (U-box domain-containing protein)
- UBC20 (ubiquitin-conjugating enzyme 20)
- SAE1B (SUMO activating enzyme 1B)
- APC2
